Causal activity model. Organism: Homo sapiens, Severe acute respiratory syndrome coronavirus 2.

1. cysteine-type endopeptidase activity, enabled by rep [direct assay: PMID 35594856]
   input: NLRP1 [PMID 35594856]
   occurs in: host cell cytoplasm (part of epithelial cell of lung) [PMID 33060197]
   part of: symbiont-mediated suppression of host innate immune response [PMID 35594856]
   directly positively regulates (+) step 2 (NLRP1 molecular condensate scaffold activity) [direct assay: PMID 35594856]
2. molecular condensate scaffold activity, enabled by NLRP1 [direct assay: PMID 33420033]
   occurs in: cytosol [PMID 17164409]
   part of: NLRP1 inflammasome complex assembly [PMID 33420033]
   directly positively regulates (+) step 3 (NLRP1 signaling adaptor activity) [direct assay: PMID 33420033]
   is causally upstream of, positive effect (+) step 8 (NLRP1 cysteine-type endopeptidase activator activity) [direct assay: PMID 33420033]
3. signaling adaptor activity, enabled by NLRP1 [direct assay: PMID 22665479]
   input: PYCARD [PMID 22665479]
   occurs in: cytosol [PMID 17164409]
   part of: NLRP1 inflammasome complex assembly [PMID 22665479]
   directly positively regulates (+) step 4 (NLRP1 cysteine-type endopeptidase activator activity) [direct assay: PMID 22665479]
4. cysteine-type endopeptidase activator activity, enabled by NLRP1 [direct assay: PMID 22665479]
   input: CASP1 [PMID 22665479]
   occurs in: cytosol [PMID 17164409]
   part of: NLRP1 inflammasome complex assembly [PMID 22665479]
   directly positively regulates (+) step 5 (CASP1 cysteine-type endopeptidase activity) [direct assay: PMID 22665479]
5. cysteine-type endopeptidase activity, enabled by CASP1 [direct assay: PMID 32109412]
   input: CASP1 [PMID 32109412]
   occurs in: cytosol [PMID 20197547]
   part of: protein maturation [PMID 32109412]
   directly positively regulates (+) step 6 (CASP1 cysteine-type endopeptidase activity) [direct assay: PMID 32109412]
6. cysteine-type endopeptidase activity, enabled by CASP1 [direct assay: PMID 32109412]
   input: GSDMD [PMID 32109412]
   occurs in: cytosol [PMID 20197547]
   part of: protein maturation [PMID 32109412]
   directly positively regulates (+) step 7 (GSDMD phosphatidylinositol-4,5-bisphosphate binding) [direct assay: PMID 32109412]
7. phosphatidylinositol-4,5-bisphosphate binding, enabled by GSDMD [direct assay: PMID 27281216]
   occurs in: plasma membrane [PMID 32109412]
   part of: pyroptotic inflammatory response [PMID 32109412]
   directly positively regulates (+) step 13 (GSDMD wide pore channel activity) [direct assay: PMID 27281216]
8. cysteine-type endopeptidase activator activity, enabled by NLRP1 [direct assay: PMID 33852854]
   input: CASP8 [PMID 33852854]
   occurs in: cytosol [PMID 17164409]
   part of: NLRP1 inflammasome complex assembly [PMID 33852854]
   directly positively regulates (+) step 9 (CASP8 cysteine-type endopeptidase activity) [direct assay: PMID 33852854]
9. cysteine-type endopeptidase activity, enabled by CASP8 [direct assay: PMID 33852854, PMID 35594856]
   input: CASP3 [PMID 33852854, PMID 35594856]
   occurs in: cytosol [PMID 17167422]
   part of: protein maturation [PMID 33852854, PMID 35594856]
   directly positively regulates (+) step 10 (CASP3 cysteine-type endopeptidase activity) [direct assay: PMID 33852854, PMID 35594856]
10. cysteine-type endopeptidase activity, enabled by CASP3 [direct assay: PMID 33852854, PMID 35594856]
   input: GSDME [PMID 33852854, PMID 35594856]
   occurs in: cytosol [PMID 17167422]
   part of: protein maturation (part of positive regulation of pyroptotic inflammatory response) [PMID 33852854, PMID 35594856]
   directly positively regulates (+) step 11 (GSDME wide pore channel activity) [direct assay: PMID 33852854, PMID 35594856]
11. wide pore channel activity, enabled by GSDME [direct assay: PMID 33852854, PMID 35594856]
   occurs in: plasma membrane [PMID 28459430]
   part of: pyroptotic inflammatory response [PMID 33852854, PMID 35594856]
12. cysteine-type endopeptidase activity, enabled by rep [direct assay: PMID 35594856]
   input: GSDMD [PMID 35594856]
   occurs in: host cell cytoplasm (part of epithelial cell of lung) [PMID 33060197]
   part of: symbiont-mediated suppression of host innate immune response [PMID 35594856]
   directly negatively regulates (-) step 13 (GSDMD wide pore channel activity) [direct assay: PMID 35594856]
13. wide pore channel activity, enabled by GSDMD [direct assay: PMID 32109412]
   occurs in: plasma membrane [PMID 32109412]
   part of: pyroptotic inflammatory response [PMID 32109412]

Gene products: CASP1, CASP3, CASP8, GSDMD, GSDME, NLRP1, PYCARD, rep

Model: Cleavage of NLRP1cand GSDMD by SARS-CoV-2 protease Nsp5, leading to inhibition of GSDMD-mediated pyroptosis and concomitant initiation of GSDME-mediated pyroptosis in lung epithelial cells (Human and SARS-CoV-2)